Source: MiMeDB, the Microbial Metabolites Database

## Reactions (main precursor => main product)
CL(10:0/16:1(9Z)/20:1(13Z)/26:1(11Z)) => 2-MLCL(10:0/0:0/20:1(13Z)/26:1(11Z)); enzyme: Cardiolipin-specific deacylase 1, mitochondrial; found in 2 microbes, among them Saccharomyces cerevisiae, Schizosaccharomyces pombe; source RHEA
CL(10:0/16:1(9Z)/22:0/22:0) => 2-MLCL(22:0/22:0/10:0/0:0); enzyme: Cardiolipin-specific deacylase 1, mitochondrial; found in 2 microbes, among them Saccharomyces cerevisiae, Schizosaccharomyces pombe; source RHEA
CL(10:0/16:1(9Z)/22:0/22:1(11Z)) => 2-MLCL(10:0/0:0/22:0/22:1(11Z)); enzyme: Cardiolipin-specific deacylase 1, mitochondrial; found in 2 microbes, among them Saccharomyces cerevisiae, Schizosaccharomyces pombe; source RHEA
CL(10:0/16:1(9Z)/22:0/22:1(9Z)) => 2-MLCL(10:0/0:0/22:0/22:1(9Z)); enzyme: Cardiolipin-specific deacylase 1, mitochondrial; found in 2 microbes, among them Saccharomyces cerevisiae, Schizosaccharomyces pombe; source RHEA
CL(10:0/16:1(9Z)/22:0/24:0) => 2-MLCL(10:0/0:0/22:0/24:0); enzyme: Cardiolipin-specific deacylase 1, mitochondrial; found in 2 microbes, among them Saccharomyces cerevisiae, Schizosaccharomyces pombe; source RHEA
CL(10:0/16:1(9Z)/22:0/24:1(11Z)) => 2-MLCL(10:0/0:0/22:0/24:1(11Z)); enzyme: Cardiolipin-specific deacylase 1, mitochondrial; found in 2 microbes, among them Saccharomyces cerevisiae, Schizosaccharomyces pombe; source RHEA
CL(10:0/16:1(9Z)/22:0/24:1(9Z)) => 2-MLCL(10:0/0:0/22:0/24:1(9Z)); enzyme: Cardiolipin-specific deacylase 1, mitochondrial; found in 2 microbes, among them Saccharomyces cerevisiae, Schizosaccharomyces pombe; source RHEA
CL(10:0/16:1(9Z)/22:1(11Z)/22:1(11Z)) => 2-MLCL(22:1(11Z)/22:1(11Z)/10:0/0:0); enzyme: Cardiolipin-specific deacylase 1, mitochondrial; found in 2 microbes, among them Saccharomyces cerevisiae, Schizosaccharomyces pombe; source RHEA
CL(10:0/16:1(9Z)/22:1(11Z)/22:1(9Z)) => 2-MLCL(22:1(11Z)/22:1(9Z)/10:0/0:0); enzyme: Cardiolipin-specific deacylase 1, mitochondrial; found in 2 microbes, among them Saccharomyces cerevisiae, Schizosaccharomyces pombe; source RHEA
CL(10:0/16:1(9Z)/22:1(11Z)/24:0) => 2-MLCL(10:0/0:0/22:1(11Z)/24:0); enzyme: Cardiolipin-specific deacylase 1, mitochondrial; found in 2 microbes, among them Saccharomyces cerevisiae, Schizosaccharomyces pombe; source RHEA
CL(10:0/16:1(9Z)/22:1(11Z)/24:1(11Z)) => 2-MLCL(10:0/0:0/22:1(11Z)/24:1(11Z)); enzyme: Cardiolipin-specific deacylase 1, mitochondrial; found in 2 microbes, among them Saccharomyces cerevisiae, Schizosaccharomyces pombe; source RHEA
CL(10:0/16:1(9Z)/22:1(11Z)/24:1(9Z)) => 2-MLCL(10:0/0:0/22:1(11Z)/24:1(9Z)); enzyme: Cardiolipin-specific deacylase 1, mitochondrial; found in 2 microbes, among them Saccharomyces cerevisiae, Schizosaccharomyces pombe; source RHEA
CL(10:0/16:1(9Z)/22:1(9Z)/22:1(11Z)) => 2-MLCL(22:1(9Z)/22:1(11Z)/10:0/0:0); enzyme: Cardiolipin-specific deacylase 1, mitochondrial; found in 2 microbes, among them Saccharomyces cerevisiae, Schizosaccharomyces pombe; source RHEA
CL(10:0/16:1(9Z)/22:1(9Z)/22:1(9Z)) => 2-MLCL(22:1(9Z)/22:1(9Z)/10:0/0:0); enzyme: Cardiolipin-specific deacylase 1, mitochondrial; found in 2 microbes, among them Saccharomyces cerevisiae, Schizosaccharomyces pombe; source RHEA
CL(10:0/16:1(9Z)/22:1(9Z)/24:0) => 2-MLCL(10:0/0:0/22:1(9Z)/24:0); enzyme: Cardiolipin-specific deacylase 1, mitochondrial; found in 2 microbes, among them Saccharomyces cerevisiae, Schizosaccharomyces pombe; source RHEA
CL(10:0/16:1(9Z)/22:1(9Z)/24:1(11Z)) => 2-MLCL(10:0/0:0/22:1(9Z)/24:1(11Z)); enzyme: Cardiolipin-specific deacylase 1, mitochondrial; found in 2 microbes, among them Saccharomyces cerevisiae, Schizosaccharomyces pombe; source RHEA
CL(10:0/16:1(9Z)/22:1(9Z)/24:1(9Z)) => 2-MLCL(10:0/0:0/22:1(9Z)/24:1(9Z)); enzyme: Cardiolipin-specific deacylase 1, mitochondrial; found in 2 microbes, among them Saccharomyces cerevisiae, Schizosaccharomyces pombe; source RHEA
CL(10:0/16:1(9Z)/23:1(11Z)/23:1(11Z)) => 2-MLCL(23:1(11Z)/23:1(11Z)/10:0/0:0); enzyme: Cardiolipin-specific deacylase 1, mitochondrial; found in 2 microbes, among them Saccharomyces cerevisiae, Schizosaccharomyces pombe; source RHEA
CL(10:0/16:1(9Z)/23:1(11Z)/23:1(9Z)) => 2-MLCL(23:1(11Z)/23:1(9Z)/10:0/0:0); enzyme: Cardiolipin-specific deacylase 1, mitochondrial; found in 2 microbes, among them Saccharomyces cerevisiae, Schizosaccharomyces pombe; source RHEA
CL(10:0/16:1(9Z)/23:1(9Z)/23:1(11Z)) => 2-MLCL(23:1(9Z)/23:1(11Z)/10:0/0:0); enzyme: Cardiolipin-specific deacylase 1, mitochondrial; found in 2 microbes, among them Saccharomyces cerevisiae, Schizosaccharomyces pombe; source RHEA
CL(10:0/16:1(9Z)/23:1(9Z)/23:1(9Z)) => 2-MLCL(23:1(9Z)/23:1(9Z)/10:0/0:0); enzyme: Cardiolipin-specific deacylase 1, mitochondrial; found in 2 microbes, among them Saccharomyces cerevisiae, Schizosaccharomyces pombe; source RHEA
CL(10:0/17:0cycw7c/14:0/14:0) => 2-MLCL(10:0/0:0/14:0/14:0); enzyme: Cardiolipin-specific deacylase 1, mitochondrial; found in 2 microbes, among them Saccharomyces cerevisiae, Schizosaccharomyces pombe; source RHEA
CL(10:0/18:0/10:0/18:0) => 2-MLCL(10:0/0:0/10:0/18:0); enzyme: Cardiolipin-specific deacylase 1, mitochondrial; found in 2 microbes, among them Saccharomyces cerevisiae, Schizosaccharomyces pombe; source RHEA
CL(10:0/18:0/18:0/18:0) => 2-MLCL(10:0/0:0/18:0/18:0); enzyme: Cardiolipin-specific deacylase 1, mitochondrial; found in 2 microbes, among them Saccharomyces cerevisiae, Schizosaccharomyces pombe; source RHEA
CL(10:0/18:0/18:0/18:1(11Z)) => 2-MLCL(10:0/0:0/18:0/18:1(11Z)); enzyme: Cardiolipin-specific deacylase 1, mitochondrial; found in 2 microbes, among them Saccharomyces cerevisiae, Schizosaccharomyces pombe; source RHEA
CL(10:0/18:0/18:0/18:1(9Z)) => 2-MLCL(10:0/0:0/18:0/18:1(9Z)); enzyme: Cardiolipin-specific deacylase 1, mitochondrial; found in 2 microbes, among them Saccharomyces cerevisiae, Schizosaccharomyces pombe; source RHEA
CL(10:0/18:0/18:0/20:0) => 2-MLCL(10:0/0:0/18:0/20:0); enzyme: Cardiolipin-specific deacylase 1, mitochondrial; found in 2 microbes, among them Saccharomyces cerevisiae, Schizosaccharomyces pombe; source RHEA
CL(10:0/18:0/18:0/20:1(11Z)) => 2-MLCL(10:0/0:0/18:0/20:1(11Z)); enzyme: Cardiolipin-specific deacylase 1, mitochondrial; found in 2 microbes, among them Saccharomyces cerevisiae, Schizosaccharomyces pombe; source RHEA
CL(10:0/18:0/18:0/20:1(13Z)) => 2-MLCL(10:0/0:0/18:0/20:1(13Z)); enzyme: Cardiolipin-specific deacylase 1, mitochondrial; found in 2 microbes, among them Saccharomyces cerevisiae, Schizosaccharomyces pombe; source RHEA
CL(10:0/18:0/18:0/22:0) => 2-MLCL(10:0/0:0/18:0/22:0); enzyme: Cardiolipin-specific deacylase 1, mitochondrial; found in 2 microbes, among them Saccharomyces cerevisiae, Schizosaccharomyces pombe; source RHEA
CL(10:0/18:0/18:0/22:1(11Z)) => 2-MLCL(10:0/0:0/18:0/22:1(11Z)); enzyme: Cardiolipin-specific deacylase 1, mitochondrial; found in 2 microbes, among them Saccharomyces cerevisiae, Schizosaccharomyces pombe; source RHEA
CL(10:0/18:0/18:0/22:1(9Z)) => 2-MLCL(10:0/0:0/18:0/22:1(9Z)); enzyme: Cardiolipin-specific deacylase 1, mitochondrial; found in 2 microbes, among them Saccharomyces cerevisiae, Schizosaccharomyces pombe; source RHEA
CL(10:0/18:0/18:0/24:0) => 2-MLCL(10:0/0:0/18:0/24:0); enzyme: Cardiolipin-specific deacylase 1, mitochondrial; found in 2 microbes, among them Saccharomyces cerevisiae, Schizosaccharomyces pombe; source RHEA
CL(10:0/18:0/18:0/24:1(11Z)) => 2-MLCL(10:0/0:0/18:0/24:1(11Z)); enzyme: Cardiolipin-specific deacylase 1, mitochondrial; found in 2 microbes, among them Saccharomyces cerevisiae, Schizosaccharomyces pombe; source RHEA
CL(10:0/18:0/18:0/24:1(9Z)) => 2-MLCL(10:0/0:0/18:0/24:1(9Z)); enzyme: Cardiolipin-specific deacylase 1, mitochondrial; found in 2 microbes, among them Saccharomyces cerevisiae, Schizosaccharomyces pombe; source RHEA
CL(10:0/18:0/18:0/26:0) => 2-MLCL(10:0/0:0/18:0/26:0); enzyme: Cardiolipin-specific deacylase 1, mitochondrial; found in 2 microbes, among them Saccharomyces cerevisiae, Schizosaccharomyces pombe; source RHEA
CL(10:0/18:0/18:0/26:1(11Z)) => 2-MLCL(10:0/0:0/18:0/26:1(11Z)); enzyme: Cardiolipin-specific deacylase 1, mitochondrial; found in 2 microbes, among them Saccharomyces cerevisiae, Schizosaccharomyces pombe; source RHEA
CL(10:0/18:0/18:1(11Z)/18:1(11Z)) => 2-MLCL(10:0/0:0/18:1(11Z)/18:1(11Z)); enzyme: Cardiolipin-specific deacylase 1, mitochondrial; found in 2 microbes, among them Saccharomyces cerevisiae, Schizosaccharomyces pombe; source RHEA
CL(10:0/18:0/18:1(11Z)/18:1(9Z)) => 2-MLCL(10:0/0:0/18:1(11Z)/18:1(9Z)); enzyme: Cardiolipin-specific deacylase 1, mitochondrial; found in 2 microbes, among them Saccharomyces cerevisiae, Schizosaccharomyces pombe; source RHEA
CL(10:0/18:0/18:1(11Z)/20:0) => 2-MLCL(10:0/0:0/18:1(11Z)/20:0); enzyme: Cardiolipin-specific deacylase 1, mitochondrial; found in 2 microbes, among them Saccharomyces cerevisiae, Schizosaccharomyces pombe; source RHEA
CL(10:0/18:0/18:1(11Z)/20:1(11Z)) => 2-MLCL(10:0/0:0/18:1(11Z)/20:1(11Z)); enzyme: Cardiolipin-specific deacylase 1, mitochondrial; found in 2 microbes, among them Saccharomyces cerevisiae, Schizosaccharomyces pombe; source RHEA
CL(10:0/18:0/18:1(11Z)/20:1(13Z)) => 2-MLCL(10:0/0:0/18:1(11Z)/20:1(13Z)); enzyme: Cardiolipin-specific deacylase 1, mitochondrial; found in 2 microbes, among them Saccharomyces cerevisiae, Schizosaccharomyces pombe; source RHEA
CL(10:0/18:0/18:1(11Z)/22:0) => 2-MLCL(10:0/0:0/18:1(11Z)/22:0); enzyme: Cardiolipin-specific deacylase 1, mitochondrial; found in 2 microbes, among them Saccharomyces cerevisiae, Schizosaccharomyces pombe; source RHEA
CL(10:0/18:0/18:1(11Z)/22:1(11Z)) => 2-MLCL(10:0/0:0/18:1(11Z)/22:1(11Z)); enzyme: Cardiolipin-specific deacylase 1, mitochondrial; found in 2 microbes, among them Saccharomyces cerevisiae, Schizosaccharomyces pombe; source RHEA
CL(10:0/18:0/18:1(11Z)/22:1(9Z)) => 2-MLCL(10:0/0:0/18:1(11Z)/22:1(9Z)); enzyme: Cardiolipin-specific deacylase 1, mitochondrial; found in 2 microbes, among them Saccharomyces cerevisiae, Schizosaccharomyces pombe; source RHEA
CL(10:0/18:0/18:1(11Z)/24:0) => 2-MLCL(10:0/0:0/18:1(11Z)/24:0); enzyme: Cardiolipin-specific deacylase 1, mitochondrial; found in 2 microbes, among them Saccharomyces cerevisiae, Schizosaccharomyces pombe; source RHEA
CL(10:0/18:0/18:1(11Z)/24:1(11Z)) => 2-MLCL(10:0/0:0/18:1(11Z)/24:1(11Z)); enzyme: Cardiolipin-specific deacylase 1, mitochondrial; found in 2 microbes, among them Saccharomyces cerevisiae, Schizosaccharomyces pombe; source RHEA
CL(10:0/18:0/18:1(11Z)/24:1(9Z)) => 2-MLCL(10:0/0:0/18:1(11Z)/24:1(9Z)); enzyme: Cardiolipin-specific deacylase 1, mitochondrial; found in 2 microbes, among them Saccharomyces cerevisiae, Schizosaccharomyces pombe; source RHEA
CL(10:0/18:0/18:1(9Z)/20:1(13Z)) => 2-MLCL(10:0/0:0/18:1(9Z)/20:1(13Z)); enzyme: Cardiolipin-specific deacylase 1, mitochondrial; found in 2 microbes, among them Saccharomyces cerevisiae, Schizosaccharomyces pombe; source RHEA
CL(10:0/18:0/18:1(9Z)/22:0) => 2-MLCL(10:0/0:0/18:1(9Z)/22:0); enzyme: Cardiolipin-specific deacylase 1, mitochondrial; found in 2 microbes, among them Saccharomyces cerevisiae, Schizosaccharomyces pombe; source RHEA
CL(10:0/18:0/18:1(9Z)/22:1(11Z)) => 2-MLCL(10:0/0:0/18:1(9Z)/22:1(11Z)); enzyme: Cardiolipin-specific deacylase 1, mitochondrial; found in 2 microbes, among them Saccharomyces cerevisiae, Schizosaccharomyces pombe; source RHEA
CL(10:0/18:0/18:1(9Z)/22:1(9Z)) => 2-MLCL(10:0/0:0/18:1(9Z)/22:1(9Z)); enzyme: Cardiolipin-specific deacylase 1, mitochondrial; found in 2 microbes, among them Saccharomyces cerevisiae, Schizosaccharomyces pombe; source RHEA
CL(10:0/18:0/18:1(9Z)/24:0) => 2-MLCL(10:0/0:0/18:1(9Z)/24:0); enzyme: Cardiolipin-specific deacylase 1, mitochondrial; found in 2 microbes, among them Saccharomyces cerevisiae, Schizosaccharomyces pombe; source RHEA
CL(10:0/18:0/18:1(9Z)/24:1(11Z)) => 2-MLCL(10:0/0:0/18:1(9Z)/24:1(11Z)); enzyme: Cardiolipin-specific deacylase 1, mitochondrial; found in 2 microbes, among them Saccharomyces cerevisiae, Schizosaccharomyces pombe; source RHEA
CL(10:0/18:0/18:1(9Z)/24:1(9Z)) => 2-MLCL(10:0/0:0/18:1(9Z)/24:1(9Z)); enzyme: Cardiolipin-specific deacylase 1, mitochondrial; found in 2 microbes, among them Saccharomyces cerevisiae, Schizosaccharomyces pombe; source RHEA
CL(10:0/18:0/18:1(9Z)/26:0) => 2-MLCL(10:0/0:0/18:1(9Z)/26:0); enzyme: Cardiolipin-specific deacylase 1, mitochondrial; found in 2 microbes, among them Saccharomyces cerevisiae, Schizosaccharomyces pombe; source RHEA
CL(10:0/18:0/18:1(9Z)/26:1(11Z)) => 2-MLCL(10:0/0:0/18:1(9Z)/26:1(11Z)); enzyme: Cardiolipin-specific deacylase 1, mitochondrial; found in 2 microbes, among them Saccharomyces cerevisiae, Schizosaccharomyces pombe; source RHEA
CL(10:0/18:0/20:0/20:0) => 2-MLCL(10:0/0:0/20:0/20:0); enzyme: Cardiolipin-specific deacylase 1, mitochondrial; found in 2 microbes, among them Saccharomyces cerevisiae, Schizosaccharomyces pombe; source RHEA
CL(10:0/18:0/20:0/20:1(11Z)) => 2-MLCL(10:0/0:0/20:0/20:1(11Z)); enzyme: Cardiolipin-specific deacylase 1, mitochondrial; found in 2 microbes, among them Saccharomyces cerevisiae, Schizosaccharomyces pombe; source RHEA
CL(10:0/18:0/20:0/20:1(13Z)) => 2-MLCL(10:0/0:0/20:0/20:1(13Z)); enzyme: Cardiolipin-specific deacylase 1, mitochondrial; found in 2 microbes, among them Saccharomyces cerevisiae, Schizosaccharomyces pombe; source RHEA
CL(10:0/18:0/20:0/22:0) => 2-MLCL(10:0/0:0/20:0/22:0); enzyme: Cardiolipin-specific deacylase 1, mitochondrial; found in 2 microbes, among them Saccharomyces cerevisiae, Schizosaccharomyces pombe; source RHEA
CL(10:0/18:0/20:0/22:1(11Z)) => 2-MLCL(10:0/0:0/20:0/22:1(11Z)); enzyme: Cardiolipin-specific deacylase 1, mitochondrial; found in 2 microbes, among them Saccharomyces cerevisiae, Schizosaccharomyces pombe; source RHEA
CL(10:0/18:0/20:0/22:1(9Z)) => 2-MLCL(10:0/0:0/20:0/22:1(9Z)); enzyme: Cardiolipin-specific deacylase 1, mitochondrial; found in 2 microbes, among them Saccharomyces cerevisiae, Schizosaccharomyces pombe; source RHEA
CL(10:0/18:0/20:0/24:0) => 2-MLCL(10:0/0:0/20:0/24:0); enzyme: Cardiolipin-specific deacylase 1, mitochondrial; found in 2 microbes, among them Saccharomyces cerevisiae, Schizosaccharomyces pombe; source RHEA
CL(10:0/18:0/20:0/24:1(11Z)) => 2-MLCL(10:0/0:0/20:0/24:1(11Z)); enzyme: Cardiolipin-specific deacylase 1, mitochondrial; found in 2 microbes, among them Saccharomyces cerevisiae, Schizosaccharomyces pombe; source RHEA
CL(10:0/18:0/20:0/24:1(9Z)) => 2-MLCL(10:0/0:0/20:0/24:1(9Z)); enzyme: Cardiolipin-specific deacylase 1, mitochondrial; found in 2 microbes, among them Saccharomyces cerevisiae, Schizosaccharomyces pombe; source RHEA
CL(10:0/18:0/20:1(11Z)/20:1(11Z)) => 2-MLCL(10:0/0:0/20:1(11Z)/20:1(11Z)); enzyme: Cardiolipin-specific deacylase 1, mitochondrial; found in 2 microbes, among them Saccharomyces cerevisiae, Schizosaccharomyces pombe; source RHEA
CL(10:0/18:0/20:1(11Z)/20:1(13Z)) => 2-MLCL(10:0/0:0/20:1(11Z)/20:1(13Z)); enzyme: Cardiolipin-specific deacylase 1, mitochondrial; found in 2 microbes, among them Saccharomyces cerevisiae, Schizosaccharomyces pombe; source RHEA
CL(10:0/18:0/20:1(11Z)/22:0) => 2-MLCL(10:0/0:0/20:1(11Z)/22:0); enzyme: Cardiolipin-specific deacylase 1, mitochondrial; found in 2 microbes, among them Saccharomyces cerevisiae, Schizosaccharomyces pombe; source RHEA
CL(10:0/18:0/20:1(11Z)/22:1(11Z)) => 2-MLCL(10:0/0:0/20:1(11Z)/22:1(11Z)); enzyme: Cardiolipin-specific deacylase 1, mitochondrial; found in 2 microbes, among them Saccharomyces cerevisiae, Schizosaccharomyces pombe; source RHEA
CL(10:0/18:0/20:1(11Z)/22:1(9Z)) => 2-MLCL(10:0/0:0/20:1(11Z)/22:1(9Z)); enzyme: Cardiolipin-specific deacylase 1, mitochondrial; found in 2 microbes, among them Saccharomyces cerevisiae, Schizosaccharomyces pombe; source RHEA
CL(10:0/18:0/20:1(11Z)/24:0) => 2-MLCL(10:0/0:0/20:1(11Z)/24:0); enzyme: Cardiolipin-specific deacylase 1, mitochondrial; found in 2 microbes, among them Saccharomyces cerevisiae, Schizosaccharomyces pombe; source RHEA
CL(10:0/18:0/20:1(11Z)/24:1(11Z)) => 2-MLCL(10:0/0:0/20:1(11Z)/24:1(11Z)); enzyme: Cardiolipin-specific deacylase 1, mitochondrial; found in 2 microbes, among them Saccharomyces cerevisiae, Schizosaccharomyces pombe; source RHEA
CL(10:0/18:0/20:1(11Z)/24:1(9Z)) => 2-MLCL(10:0/0:0/20:1(11Z)/24:1(9Z)); enzyme: Cardiolipin-specific deacylase 1, mitochondrial; found in 2 microbes, among them Saccharomyces cerevisiae, Schizosaccharomyces pombe; source RHEA
CL(10:0/18:0/20:1(13Z)/20:1(11Z)) => 2-MLCL(10:0/0:0/20:1(13Z)/20:1(11Z)); enzyme: Cardiolipin-specific deacylase 1, mitochondrial; found in 2 microbes, among them Saccharomyces cerevisiae, Schizosaccharomyces pombe; source RHEA
CL(10:0/18:0/20:1(13Z)/20:1(13Z)) => 2-MLCL(10:0/0:0/20:1(13Z)/20:1(13Z)); enzyme: Cardiolipin-specific deacylase 1, mitochondrial; found in 2 microbes, among them Saccharomyces cerevisiae, Schizosaccharomyces pombe; source RHEA
CL(10:0/18:0/20:1(13Z)/22:0) => 2-MLCL(10:0/0:0/20:1(13Z)/22:0); enzyme: Cardiolipin-specific deacylase 1, mitochondrial; found in 2 microbes, among them Saccharomyces cerevisiae, Schizosaccharomyces pombe; source RHEA
CL(10:0/18:0/20:1(13Z)/22:1(11Z)) => 2-MLCL(10:0/0:0/20:1(13Z)/22:1(11Z)); enzyme: Cardiolipin-specific deacylase 1, mitochondrial; found in 2 microbes, among them Saccharomyces cerevisiae, Schizosaccharomyces pombe; source RHEA
CL(10:0/18:0/20:1(13Z)/22:1(9Z)) => 2-MLCL(10:0/0:0/20:1(13Z)/22:1(9Z)); enzyme: Cardiolipin-specific deacylase 1, mitochondrial; found in 2 microbes, among them Saccharomyces cerevisiae, Schizosaccharomyces pombe; source RHEA
CL(10:0/18:0/20:1(13Z)/24:0) => 2-MLCL(10:0/0:0/20:1(13Z)/24:0); enzyme: Cardiolipin-specific deacylase 1, mitochondrial; found in 2 microbes, among them Saccharomyces cerevisiae, Schizosaccharomyces pombe; source RHEA

Reaction type: Deacylation